MNXR202256: reaction in the MetaNetX namespace

Reaction: sulfate (MNXM58) [side 1] + chloride (MNXM735978) [side 2] = sulfate (MNXM58) [side 2] + chloride (MNXM735978) [side 1]
Mass and charge balanced. Transport between compartments.
Compounds:
- sulfate (MNXM58; chebi:16189), O4S, charge -2, SMILES O=S(=O)([O-])[O-]
- chloride (MNXM735978; chebi:17996), Cl, charge -1, SMILES [Cl-]

The same reaction in each source database:
- Rhea 75295: sulfate(out) + chloride(in) = sulfate(in) + chloride(out)
